Pathway figure: The mTOR pathway in liver cancer: from molecular genetics to targeted therapies
Paper: Role of the mTOR pathway in liver cancer: from molecular genetics to targeted therapies. Xinjun Lu, et al. Hepatology. ;73(Suppl 1):49-61. PMC7655627, F1
Automatic matches of the figure's words to Homo sapiens gene names (unchecked): PTEN, DEPTOR, PDK1, RHEB, TSC2, TSC1, MTHFD2, CAD

Caption: The mTOR signaling pathway network. RTK, receptor tyrosine kinase; IRS, Insulin receptor substrate; PI3K, phosphatidylinositol 3-kinase; PIP2, phosphatidylinositol (,)-bisphosphate; PIP3, phosphatidylinositol (,,)-trisphosphate; PTEN, phosphatase and tensin homolog; PDK1, phosphoinositide-dependent kinase 1; AKT, protein kinase B; PKC, protein kinase C; SGK, serum- and glucocorticoid-regulated kinase; TSC, tuberous sclerosis complex; MEK, mitogen-activated protein kinase kinase; ERK, extracellular signal-regulated kinase; GSK3, glycogen synthase kinase 3; AMPK, AMP-activated kinase; Rheb, ras homolog enriched in brain; mTORC1, mammalian target of Rapamycin Complex 1; mTORC2, mammalian target of Rapamycin Complex 2; Raptor, regulatory protein associated with mTOR; Rictor, Rapamycin insensitive companion of mTOR; S6K, P70-S6 Kinase; 4E-BP1, eukaryotic translation initiation factor 4E binding protein 1; SREBP, sterol regulatory element binding protein; PFK, phospho-fructo kinase; MTHFD2, methylenetetrahydrofolate dehydrogenase 2; CAD, carbamoyl-phosphate synthetase.
